Fibroblast Growth Factor Receptor 1-4 Genetic Aberrations as Clinically Relevant Biomarkers in Squamous Cell Lung Cancer
Fibroblast Growth Factor Receptor 1-4 Genetic Aberrations as Clinically Relevant Biomarkers in Squamous Cell Lung Cancer. Joanna Moes-Sosnowska, et al. Front Oncol. 2022;12:780650. PMC8991910, F2

The FGFR signaling pathway and aberrations with potential as predictive biomarkers for FGFRi treatment of Sq-NSCLC.
